Atrioventricular valve morphogenesis enabled by sich73-105b23.6 Drer
Organism: Danio rerio
Type: Gene Ontology causal activity model

Activities:
1. activity of si:ch73-105b23.6 [mutant phenotype: PMID 35727948]
   is causally upstream of or within atrioventricular valve morphogenesis [mutant phenotype: PMID 35727948]
Other statements:
- atrioventricular valve morphogenesis
- molecular_function
- si:ch73-105b23.6

Gene products: si:ch73-105b23.6